EC 1.1.1.378: L-rhamnose 1-dehydrogenase [NAD(P)+] (BRENDA)
Synonyms: AvLRA1, AvRhaDH, EAT09360, L-rhamnose 1-dehydrogenase, LRA1, NAD(P)+-dependent L-rhamnose-1-dehydrogenase, RhaDH, SpLRA1
KEGG pathways: Fructose and mannose metabolism; Microbial metabolism in diverse environments
MetaCyc pathways: L-rhamnose degradation II; L-rhamnose degradation III
BRENDA pathways: degradation of hexoses

Watanabe, S.; Saimura, M.; Makino, K. Eukaryotic and bacterial gene clusters related to an alternative pathway of non-phosphorylated L-rhamnose metabolism (2008), J. Biol. Chem., 283, 20372-20382.
Organisms: Azotobacter vinelandii, Azotobacter vinelandii NBRC 102612
Natural substrates and products: L-rhamnose + NAD(P)+ -> L-rhamno-1,4-lactone + NAD(P)H + H+ (first enzyme of the non-phosphorylative L-rhamnose pathway in archaea, that is analogous to the Entner-Doudoroff pathway) [Azotobacter vinelandii]
Substrates and products: L-fucose + NAD+ -> ? (the enzyme shows significant preference for NADP+ over NAD+) [Azotobacter vinelandii]; L-fucose + NADP+ -> ? (the enzyme shows significant preference for NADP+ over NAD+) [Azotobacter vinelandii]; L-lyxose + NAD+ -> ? (the enzyme shows significant preference for NADP+ over NAD+) [Azotobacter vinelandii]; L-lyxose + NADP+ -> ? (the enzyme shows significant preference for NADP+ over NAD+) [Azotobacter vinelandii]; L-mannose + NAD+ -> ? (the enzyme shows significant preference for NADP+ over NAD+) [Azotobacter vinelandii]; L-mannose + NADP+ -> ? (the enzyme shows significant preference for NADP+ over NAD+) [Azotobacter vinelandii]; L-rhamnose + NAD+ -> L-rhamno-1,4-lactone + NADH + H+ (the enzyme shows significant preference for NADP+ over NAD+) [Azotobacter vinelandii]; L-rhamnose + NADP+ -> L-rhamno-1,4-lactone + NADPH + H+ (the enzyme shows significant preference for NADP+ over NAD+) [Azotobacter vinelandii]
Cofactors: NAD+ [Azotobacter vinelandii]; NADP+ [Azotobacter vinelandii]
KM: 2.34 mM for L-rhamnose (pH 9.0, 30°C, cosubstrate: NADP+) [Azotobacter vinelandii]; 2.61 mM for L-rhamnose (pH 9.0, 30°C, cosubstrate: NAD+) [Azotobacter vinelandii]; 4.96 mM for L-Lyxose (pH 9.0, 30°C, cosubstrate: NADP+) [Azotobacter vinelandii]; 8.43 mM for L-Lyxose (pH 9.0, 30°C, cosubstrate: NAD+) [Azotobacter vinelandii]; 89.3 mM for L-Mannose (pH 9.0, 30°C, cosubstrate: NADP+) [Azotobacter vinelandii]; 108 mM for L-Mannose (pH 9.0, 30°C, cosubstrate: NAD+) [Azotobacter vinelandii]; 582 mM for L-fucose (pH 9.0, 30°C, cosubstrate: NADP+) [Azotobacter vinelandii]; 673 mM for L-fucose (pH 9.0, 30°C, cosubstrate: NAD+) [Azotobacter vinelandii]
kcat: 4.8 s-1 for L-fucose (pH 9.0, 30°C, cosubstrate: NAD+) [Azotobacter vinelandii]; 9.2 s-1 for L-fucose (pH 9.0, 30°C, cosubstrate: NADP+) [Azotobacter vinelandii]; 9.4 s-1 for L-Mannose (pH 9.0, 30°C, cosubstrate: NAD+) [Azotobacter vinelandii]; 17 s-1 for L-Mannose (pH 9.0, 30°C, cosubstrate: NADP+) [Azotobacter vinelandii]; 37.2 s-1 for L-rhamnose (pH 9.0, 30°C, cosubstrate: NAD+) [Azotobacter vinelandii]; 41.3 s-1 for L-Lyxose (pH 9.0, 30°C, cosubstrate: NAD+) [Azotobacter vinelandii]; 74.8 s-1 for L-rhamnose (pH 9.0, 30°C, cosubstrate: NADP+) [Azotobacter vinelandii]; 79.7 s-1 for L-Lyxose (pH 9.0, 30°C, cosubstrate: NADP+) [Azotobacter vinelandii]
kcat/KM: 0.007 mM-1 s-1 for L-fucose (pH 9.0, 30°C, cosubstrate: NAD+) [Azotobacter vinelandii]; 0.016 mM-1 s-1 for L-fucose (pH 9.0, 30°C, cosubstrate: NADP+) [Azotobacter vinelandii]; 0.09 mM-1 s-1 for L-Mannose (pH 9.0, 30°C, cosubstrate: NAD+) [Azotobacter vinelandii]; 0.19 mM-1 s-1 for L-Mannose (pH 9.0, 30°C, cosubstrate: NADP+) [Azotobacter vinelandii]; 4.9 mM-1 s-1 for L-Lyxose (pH 9.0, 30°C, cosubstrate: NAD+) [Azotobacter vinelandii]; 14.3 mM-1 s-1 for L-rhamnose (pH 9.0, 30°C, cosubstrate: NAD+) [Azotobacter vinelandii]; 16.05 mM-1 s-1 for L-Lyxose (pH 9.0, 30°C, cosubstrate: NADP+) [Azotobacter vinelandii]; 35.7 mM-1 s-1 for L-rhamnose (pH 9.0, 30°C, cosubstrate: NADP+) [Azotobacter vinelandii]
Specific activity: 0.15 µmol/min/mg (pH 9.0, 30°C, substrates: L-fucose, NAD+) [Azotobacter vinelandii]; 0.27 µmol/min/mg (pH 9.0, 30°C, substrates: L-fucose, NADP+) [Azotobacter vinelandii]; 1.69 µmol/min/mg (pH 9.0, 30°C, substrates: L-mannose, NAD+) [Azotobacter vinelandii]; 3.64 µmol/min/mg (pH 9.0, 30°C, substrates: L-mannose, NADP+) [Azotobacter vinelandii]; 50.7 µmol/min/mg (pH 9.0, 30°C, substrates: L-lyxose, NAD+) [Azotobacter vinelandii]; 72.1 µmol/min/mg (pH 9.0, 30°C, substrates: L-rhamnose, NAD+) [Azotobacter vinelandii]; 125 µmol/min/mg (pH 9.0, 30°C, substrates: L-lyxose, NADP+) [Azotobacter vinelandii]; 163 µmol/min/mg (pH 9.0, 30°C, substrates: L-rhamnose, NADP+) [Azotobacter vinelandii]
Function: physiological function (first enzyme of the non-phosphorylative L-rhamnose pathway in archaea, that is analogous to the Entner-Doudoroff pathway) [Azotobacter vinelandii]
pH optimum: 9 (assay at) [Azotobacter vinelandii]
Temperature optimum: 30 °C (assay at) [Azotobacter vinelandii]
Cloning: expression in Escherichia coli [Azotobacter vinelandii]
Names used: AvLRA1 [Azotobacter vinelandii]

Watanabe, S.; Makino, K. Novel modified version of nonphosphorylated sugar metabolism-an alternative L-rhamnose pathway of Sphingomonas sp (2009), FEBS J., 276, 1554-1567.
Organisms: Sphingomonas sp., Sphingomonas sp. NBRC 101715
Natural substrates and products: L-rhamnose + NAD(P)+ -> L-rhamnono-1,4-lactone + NAD(P)H + H+ (the enzyme is part of an alternative pathway of L-rhamnose metabolism by which L-rhamnose is converted into pyruvate and L-lactaldehyde, through reaction steps analogous to the Entner-Doudoroff pathway) [Sphingomonas sp., Sphingomonas sp. NBRC 101715]
Substrates and products: L-lyxose + NADP+ -> ? (activity is 75% compared to the activity with L-rhamnose and NADP+) [Sphingomonas sp., Sphingomonas sp. NBRC 101715]; L-mannose + NADP+ -> ? (activity is 8.4% compared to the activity with L-rhamnose and NADP+) [Sphingomonas sp., Sphingomonas sp. NBRC 101715]; L-rhamnose + NAD+ -> L-rhamnono-1,4-lactone + NADH + H+ [Sphingomonas sp., Sphingomonas sp. NBRC 101715]; L-rhamnose + NADP+ -> L-rhamnono-1,4-lactone + NADPH + H+ [Sphingomonas sp.]
Cofactors: NAD+ (dual coenzyme specificity between NAD+ and NADP+) [Sphingomonas sp.]; NADP+ (dual coenzyme specificity between NAD+ and NADP+) [Sphingomonas sp.]
Specific activity: 0.62 µmol/min/mg (25°C, pH not specified in the publication, cell-free extract, NADP+-dependent activity) [Sphingomonas sp.]; 31.7 µmol/min/mg (25°C, pH not specified in the publication, purified enzyme, NAD+-dependent activity) [Sphingomonas sp.]; 39.8 µmol/min/mg (25°C, pH not specified in the publication, purified enzyme, NADP+-dependent activity) [Sphingomonas sp.]
Subunits: x * 26500, SDS-PAGE [Sphingomonas sp.]
Molecular weight: 26500 Da (x * 26500, SDS-PAGE) [Sphingomonas sp.]
Names used: EAT09360 [Sphingomonas sp.]; LRA1 [Sphingomonas sp.]; NAD(P)+-dependent L-rhamnose-1-dehydrogenase [Sphingomonas sp.]; SpLRA1 [Sphingomonas sp.]

Yoshiwara, K.; Watanabe, S.; Watanabe, Y. Crystal structure of L-rhamnose 1-dehydrogenase involved in the nonphosphorylative pathway of L-rhamnose metabolism in bacteria (2021), FEBS Lett., 595, 637-646 .
Organisms: Azotobacter vinelandii
Reaction and mechanism: L-rhamnose + NAD(P)+ = L-rhamnono-1,4-lactone + NAD(P)H + H+ (in putative catalytic mechanism, the C1-OH group of L-rhamnose is deprotonated by Tyr159 as a general basic catalyst, with concurrent transfer of the hydride ion to NAD(P)+, and the pKa value of its hydroxyl group is lowered by Lysl63, leading to the stabilization of the tyrosinate anion at physiological pH)
Natural substrates and products: L-rhamnose + NADP+ -> L-rhamnono-1,4-lactone + NADPH + H+
Substrates and products: L-lyxose + NAD(P)+ -> ? + NAD(P)H + H+; L-mannose + NAD(P)+ -> ? + NAD(P)H + H+; L-rhamnose + NAD+ -> L-rhamnono-1,4-lactone + NADH + H+ (L-rhamnose is the best substrate, preference for NADP+ over NAD+); L-rhamnose + NADP+ -> L-rhamnono-1,4-lactone + NADPH + H+ (L-rhamnose is the best substrate, preference for NADP+ over NAD+); the C5-OH and C6-methyl groups of L-rhamnose are recognized by specific residues of RhaDH through hydrogen bonds and hydrophobic contact, respectively, which contribute to the different substrate specificities from other aldose 1-dehydrogenases in the short-chain dehydrogenase/reductase superfamily
Cofactors: significant interactions with the 2'-phosphate group of NADP+, but not the 2'-hydroxyl group of NAD+, are consistent with a significant preference for NADP+ over NAD+. Structural insights into coenzyme specificity, overview; NAD+; NADH; NADP+; NADPH
KM: 0.194 mM for NADP+ (recombinant wild-type enzyme, pH 9.0, 30°C); 1.5-2 mM for NAD+ (recombinant mutant S37H, pH 9.0, 30°C); 1.81 mM for NAD+ (recombinant wild-type enzyme, pH 9.0, 30°C); 2.23 mM for L-rhamnose (recombinant wild-type enzyme, pH 9.0, 30°C); 4.82 mM for L-Lyxose (recombinant wild-type enzyme, pH 9.0, 30°C); 5.52 mM for NAD+ (recombinant mutant R15T, pH 9.0, 30°C); 7.73 mM for L-rhamnose (recombinant mutant D200H, pH 9.0, 30°C); 11.3 mM for L-rhamnose (recombinant mutant I196A, pH 9.0, 30°C); 12.9 mM for NADP+ (recombinant mutant S37H, pH 9.0, 30°C); 13.7 mM for L-rhamnose (recombinant mutant D200A, pH 9.0, 30°C); 22.5 mM for NADP+ (recombinant mutant R15T, pH 9.0, 30°C); 22.6 mM for L-Lyxose (recombinant mutant I196A, pH 9.0, 30°C); 26.1 mM for L-rhamnose (recombinant mutant T191F, pH 9.0, 30°C); 29.7 mM for L-Lyxose (recombinant mutant F99Y, pH 9.0, 30°C); 37.9 mM for L-rhamnose (recombinant mutant F99Y, pH 9.0, 30°C); 66.2 mM for L-rhamnose (recombinant mutant F99A, pH 9.0, 30°C); 68.6 mM for L-Mannose (recombinant mutant I196A, pH 9.0, 30°C); 78.9 mM for L-rhamnose (recombinant mutant Q156A, pH 9.0, 30°C); 129 mM for L-Mannose (recombinant mutant F99A, pH 9.0, 30°C); 148 mM for L-Mannose (recombinant wild-type enzyme, pH 9.0, 30°C); 159 mM for L-Mannose (recombinant mutant F99Y, pH 9.0, 30°C); 244 mM for L-Lyxose (recombinant mutant F99A, pH 9.0, 30°C)
kcat: 5.77 s-1 for L-Mannose (recombinant mutant F99Y, pH 9.0, 30°C); 9.55 s-1 for L-Mannose (recombinant mutant F99A, pH 9.0, 30°C); 11.35 s-1 for L-rhamnose (recombinant mutant Q156A, pH 9.0, 30°C); 28.3 s-1 for L-Mannose (recombinant mutant I196A, pH 9.0, 30°C); 38 s-1 for L-rhamnose (recombinant mutant T191F, pH 9.0, 30°C); 43 s-1 for L-Lyxose (recombinant mutant F99A, pH 9.0, 30°C); 46.3 s-1 for L-Mannose (recombinant wild-type enzyme, pH 9.0, 30°C); 54.8 s-1 for NADP+ (recombinant wild-type enzyme, pH 9.0, 30°C); 55.5 s-1 for L-rhamnose (recombinant mutant F99Y, pH 9.0, 30°C); 57 s-1 for L-rhamnose (recombinant mutant F99A, pH 9.0, 30°C); 62.2 s-1 for L-rhamnose (recombinant mutant D200H, pH 9.0, 30°C); 62.3 s-1 for L-Lyxose (recombinant mutant F99Y, pH 9.0, 30°C); 66 s-1 for NAD+ (recombinant wild-type enzyme, pH 9.0, 30°C); 72.2 s-1 for NAD+ (recombinant mutant S37H, pH 9.0, 30°C); 80.3 s-1 for L-rhamnose (recombinant mutant D200A, pH 9.0, 30°C); 83.5 s-1 for L-rhamnose (recombinant wild-type enzyme, pH 9.0, 30°C); 85.3 s-1 for L-Lyxose (recombinant wild-type enzyme, pH 9.0, 30°C); 130.7 s-1 for NAD+ (recombinant mutant R15T, pH 9.0, 30°C); 137 s-1 for L-rhamnose (recombinant mutant I196A, pH 9.0, 30°C); 308.3 s-1 for NADP+ (recombinant mutant S37H, pH 9.0, 30°C); 355 s-1 for NADP+ (recombinant mutant R15T, pH 9.0, 30°C); 408.3 s-1 for L-Lyxose (recombinant mutant I196A, pH 9.0, 30°C)
kcat/KM: 0.04 mM-1 s-1 for L-Mannose (recombinant mutant F99Y, pH 9.0, 30°C); 0.07 mM-1 s-1 for L-Mannose (recombinant mutant F99A, pH 9.0, 30°C); 0.14 mM-1 s-1 for L-rhamnose (recombinant mutant Q156A, pH 9.0, 30°C); 0.18 mM-1 s-1 for L-Lyxose (recombinant mutant F99A, pH 9.0, 30°C); 0.31 mM-1 s-1 for L-Mannose (recombinant wild-type enzyme, pH 9.0, 30°C); 0.41 mM-1 s-1 for L-Mannose (recombinant mutant I196A, pH 9.0, 30°C); 0.86 mM-1 s-1 for L-rhamnose (recombinant mutant F99A, pH 9.0, 30°C); 1.46 mM-1 s-1 for L-rhamnose (recombinant mutant F99Y, pH 9.0, 30°C); 1.46 mM-1 s-1 for L-rhamnose (recombinant mutant T191F, pH 9.0, 30°C); 2.1 mM-1 s-1 for L-Lyxose (recombinant mutant F99Y, pH 9.0, 30°C); 5.86 mM-1 s-1 for L-rhamnose (recombinant mutant D200A, pH 9.0, 30°C); 8.05 mM-1 s-1 for L-rhamnose (recombinant mutant D200H, pH 9.0, 30°C); 12.12 mM-1 s-1 for L-rhamnose (recombinant mutant I196A, pH 9.0, 30°C); 15.8 mM-1 s-1 for NADP+ (recombinant mutant R15T, pH 9.0, 30°C); 17.7 mM-1 s-1 for L-Lyxose (recombinant wild-type enzyme, pH 9.0, 30°C); 18.07 mM-1 s-1 for L-Lyxose (recombinant mutant I196A, pH 9.0, 30°C); 23.7 mM-1 s-1 for NAD+ (recombinant mutant R15T, pH 9.0, 30°C); 23.9 mM-1 s-1 for NADP+ (recombinant mutant S37H, pH 9.0, 30°C); 36.5 mM-1 s-1 for NAD+ (recombinant wild-type enzyme, pH 9.0, 30°C); 37.4 mM-1 s-1 for L-rhamnose (recombinant wild-type enzyme, pH 9.0, 30°C); 47.5 mM-1 s-1 for NAD+ (recombinant mutant S37H, pH 9.0, 30°C); 282.5 mM-1 s-1 for NADP+ (recombinant wild-type enzyme, pH 9.0, 30°C)
Function: evolution (the enzyme belongs to the short-chain dehydrogenase/reductase superfamily); structure-function analysis, overview. The side chains of Ser146 and Tyr159, Ser148 and Gln156, Thr191, and Asn197 and one water molecular (Wat23) form hydrogen bonds with the hydroxyl groups of C1, C2, C3, and C4 of L-rhamnose, respectively. Wat23 also interacts with the side chains of Asp200, and Lys163 formed hydrogen bond network with the main chains of Ala94 and Asn117 via one water molecular (Wat41). Among these residues, Ser146-Tyr159-Lys163, corresponding to a motif of the catalytic triad, and Ala94 and Asn117 are completely conserved in SDR superfamily enzymes. Phe99 appears to be more important for enzyme catalysis than Ile196; physiological function (several microorganisms can utilize L-rhamnose as a carbon and energy source through the non-phosphorylative metabolic pathway, in which L-rhamnose 1-dehydrogenase (RhaDH) catalyzes the NAD(P)+-dependent oxidization of Lrhamnose to L-rhamnono-1,4-lactone)
Variants: D200A (site-directed mutagenesis, the mutant shows 16% activity with L-rhamnose compared to wild-type); D200H (site-directed mutagenesis, the mutant shows 22% activity with L-rhamnose compared to wild-type); F99A (site-directed mutagenesis, the mutant is inactive); F99Y (site-directed mutagenesis, the mutant is inactive); I196A (site-directed mutagenesis, the mutant is inactive); Q156A (site-directed mutagenesis, the mutant is almost inactive); R15T (site-directed mutagenesis, the mutant of AvRhaDH shows a Km value for NADP+ decreased by 116fold, which increases the ratio of NADP+ to NAD+ (0.188) 157fold, from that of the wild-type enzyme (18.5)); S37H (site-directed mutagenesis, the mutant shows an altered ratio of NADP+ to NAD+ (0.101) compared to that of the wild-type enzyme (18.5)); T191F (site-directed mutagenesis, the mutant shows 3.9% activity with L-rhamnose compared to wild-type)
Subunits: the subunit of AvRhaDH was a single-domain protein with an alpha/beta doubly wound structure. A seven-stranded parallel beta-sheet (beta3-beta2-beta1-beta4-beta5-beta6-beta7) in the center of the molecule is sandwiched by two arrays of parallel alpha-helices (alpha1 to alpha6), which is a typical dinucleotide binding the Rossmann fold motif including the characteristic sequence Gly-X3-Gly-X-Gly; Gly12-Ala13-Ser14-Arg15-Gly16-Ile17-Gly18. Furthermore, a motif corresponding to Asn92-Asn93-Ala94-Gly95 is previously shown to be important for stabilizing this central beta-sheet in other SDR superfamily enzymes. A small domain containing the alpha7 and two 310 helixes is slightly separated from the main body of the subunit, and contained the flexible region
pH optimum: 9 (oxidation of L-rhamnose)
Temperature optimum: 30 °C (oxidation of L-rhamnose)
Crystal structure: purified recombinant enzyme in ligand-free, NAD+-bound, NADP+-bound, and L-rhamnose- and NAD+-bound forms, sitting drop vapor diffusion method, mixing of 500 nl of 10 mg/ml protein in 20 mM Tris/HCl, pH 8.0, and 150 mM NaCl, with 500 nl of reservoir olution containing 100 mM Tris/HCl, pH 8.5, 200 mM Li2SO4, and 25% w/v PEG 3350, with or without coenzyme, for the apoenzyme and for the NADP+-bound form,, and 100 mM Tris/HCl, pH 8.0, 200 mM NaCl, 24.5% w/v PEG 3350, and 3% v/v glycerol only for the NAD+-/L-rhamnose-bound form, equilibration against 0.07 ml of reservoir solution, at 20°C, X-ray diffraction structure determination and analysis at 1.9, 2.1, 2.4, and 1.6 A resolution, respectively, molecular replacement using the structure of 3-oxoacyl-(acyl carrier protein) reductase from Bacillus anthracis (PDB ID 2UVD) as the search model, modeling
Names used: AvRhaDH; L-rhamnose 1-dehydrogenase; RhaDH